AZIN1 (Homo sapiens): relations recorded in Comparative Toxicogenomics Database
Pathway Commons computed the links between genes from records about chemicals. Many just mean that two genes share a chemical or a treatment in the cited papers.

AZIN1 has its expression controlled by PPARA [PMID 19710929].
AZIN1 has its state changed by AQP7 [PMID 11972053, 32406909]; AQP9 [PMID 11972053, 19341753, 32406909]; AS3MT [PMID 28537708, 32406909]; CTSL [PMID 23968587, 32406909]; GSTO1 [PMID 16930657, 32406909]; PNP [PMID 12928150, 19248796, 32406909]; SLCO1B1 [PMID 16479312, 32406909].
AZIN1 is affected by (-)-epigallocatechin 3-gallate [PMID 22079256]; 1-chloro-2,4-dinitrobenzene [PMID 17374397]; 17beta-estradiol [PMID 31614463]; 4-(ethoxymethylene)-2-phenyloxazol-5-one [PMID 17374397]; N(alpha)-methyl-L-tryptophan [PMID 31054353]; N,N,N',N'-tetrakis(2-pyridylmethyl)ethylenediamine [PMID 12756304]; Resveratrol [PMID 23557933]; Silver [PMID 26014281]; Zinc deficiency [PMID 18593933]; acrolein [PMID 32699268]; aflatoxin B1 [PMID 19770486, 27153756]; all-trans-retinoic acid [PMID 15498508]; alpha-pinene [PMID 32699268]; arsenite(3-) [PMID 32406909]; benzo[a]pyrene [PMID 27901495, 30157460]; benzo[a]pyrene diol epoxide I [PMID 19150397]; bisphenol A [PMID 18007998, 25181051, 30816183, 31601247]; carbamazepine [PMID 24752500, 25979313]; cisplatin [PMID 27392435]; cobalt dichloride [PMID 19376846]; copper(II) sulfate [PMID 19549813]; coumarin [PMID 35688186]; cyclosporin A [PMID 20106945, 25562108]; diclofenac [PMID 24752500]; doxorubicin [PMID 22016648, 29803840].
AZIN1 is affected by fulvestrant [PMID 31601247]; nickel sulfate [PMID 17374397]; ozone [PMID 32699268, 35430440]; phenobarbital [PMID 19159669]; pirinixic acid [PMID 19710929]; potassium chromate [PMID 22079256]; silicon dioxide [PMID 25351596]; sunitinib [PMID 31533062]; tamibarotene [PMID 15498508]; tamoxifen [PMID 14699072]; tert-butyl hydroperoxide [PMID 15336504]; valproic acid [PMID 25979313]; volatile organic compound [PMID 32699268].
AZIN1 is in a complex with G3BP1.